Text mining of the figure suggests these Homo sapiens genes: HMGB1, BDNF, AGER, MOK, IL6, TNF, BDNF-AS, NFKB1, RELA, RELB, REL, NFKB2, HMGB3, LITAF

Caption: In the hippocampus of the diabetic brain, hyperglycemia leads to microglial activation and increased levels of inflammatory factors, ultimately resulting in synaptic impairments. BDNF can alleviate the hyperglycemia-induced neuroinflammation via specifically inhibiting the aberrant HMGB1/ RAGE/NF-κB signaling pathway.
Paper: BDNF Alleviates Neuroinflammation in the Hippocampus of Type 1 Diabetic Mice via Blocking the Aberrant HMGB1/RAGE/NF-κB Pathway. Rongrong Han, et al. Aging Dis. 2019 Jun;10(3):611-625. PMC6538223, F7
Pathway figure: Schematics illustrating the possible neuroprotective mechanisms of BDNF in the hyperglycemia-induced neuroinflammation
